Urea degradation in Chlamydomonas reinhardtii
Subsystem of Chang2011_MetabolicNetworkReconstruction_ChlamydomonasReinhardtii (BioModels MODEL1106200000), a genome-scale metabolic model of Chlamydomonas reinhardtii. It holds 3 reactions and 2 genes.

- Allophanate + 3 H+ + H2O → 2 CO2 + 2 Ammonium in the mitochondria. allophanate hydrolase, mitochondria (EC 3.5.1.54), encoded by CRv4_Au5.s8.g14667.t1.
- ATP + Bicarbonate + Urea → ADP + Allophanate + 2 H+ + Phosphate in the cytosol. urea carboxylase (EC 6.3.4.6), encoded by CRv4_Au5.s8.g14666.t1.
- Allophanate + 3 H+ + H2O → 2 CO2 + 2 Ammonium in the cytosol. allophanate hydrolase, encoded by CRv4_Au5.s8.g14667.t1.

Genes: CRv4_Au5.s8.g14667.t1, CRv4_Au5.s8.g14666.t1